# 1-Tridecanol
KEGG compound C14509
Also called: Tridecyl alcohol

## Properties
Formula: C13H28O
Exact mass: 200.2140
Mol weight: 200.36

## Classification
Lipids > FA  Fatty acyls > FA05 Fatty alcohols

## Cross-references
CAS: 112-70-9
PubChem: 17395509
LIPIDMAPS: LMFA05000171
NIKKAJI: J3.764H
